phthiocerol dimycocerosate A (Mtb) (cpd16007) in ModelSEED biochemistry

formula C96H190O5, charge 0, mass 1422.0

BiGG pdima

Formed in:
- 2 H+ + phthiocerol A + 2 tetra-methyl octacosanoate <=> 2 H2O + phthiocerol dimycocerosate A (Mtb) (rxn10756)
- phthiocerol dimycocerosate A (Mtb) [inside] <=> phthiocerol dimycocerosate A (Mtb) [outside] (rxn10837)